Simplified scheme highlighting tested ways to increase photosynthesis and crop yield by overexpressing selected Calvin cycle enzymes and by creating synthetic chloroplastic photorespiratory bypasses
Photosynthesis in a Changing Global Climate: Scaling Up and Scaling Down in Crops. Marouane Baslam, et al. Front Plant Sci. 2020;11:882. PMC7357547, F4

A simplified scheme highlighting tested ways to increase photosynthesis and crop yield by overexpressing selected Calvin cycle enzymes and by creating synthetic chloroplastic photorespiratory bypasses. The enzymes in green circles/squares have been overexpressing either individually or together. Details of the different photorespiratory pathways can be found in the main text: 1 is based on the bacterial glycerate pathway leading to 3-PGA from glycolate (; ), 2 is an incomplete glycerate pathway leading to glyoxylate from glycolate (), 3 are pathways leading to the production of CO2 from glycolate (; ; ). The transporter in the red circle was repressed to improve photorespiratory bypasses (see ). Abbreviations can be found in the main text.

Text mining of the figure suggests these Homo sapiens genes: CGA, LHB, SHMT1
